Assisted assembly of Sm-class snRNPs

Organism: Plasmodium falciparum 3D7
Source: Malaria Parasite Metabolic Pathways (MPMP)

Category: Genetic Information Processing > Transcription - snRNP assembly

Proteins in the map:
- MEP50: PF3D7_0826700 (receptor for activated c kinase)
- pICln: PF3D7_1241100 (polyadenylation factor subunit 2, putative)
- PRMT5 (EC 2.1.1.320): PF3D7_1361000 (protein arginine N-methyltransferase 5, putative)
- SMB: PF3D7_1414800 (small nuclear ribonucleoprotein-associated protein B, putative)
- SMD1: PF3D7_1125500 (small nuclear ribonucleoprotein Sm D1, putative)
- SMD2: PF3D7_0218500 (small nuclear ribonucleoprotein Sm D2, putative)
- SMD3: PF3D7_0909800 (small nuclear ribonucleoprotein Sm D3, putative)
- SME: PF3D7_1350200 (small nuclear ribonucleoprotein E, putative)
- SMF: PF3D7_1126900 (small nuclear ribonucleoprotein F, putative)
- SMG: PF3D7_0822300 (small nuclear ribonucleoprotein G, putative)
- SMN (EC 3.1.31.1): PF3D7_0323500 (survival motor neuron-like protein)
